Model for oxidative stress-induced destruction of Srb11p
Ask10p Mediates the Oxidative Stress-Induced Destruction of the Saccharomyces cerevisiae C-Type Cyclin Ume3p/Srb11p. Todd J. Cohen, et al. Eukaryot Cell. 2003 Oct;2(5):962-970. PMC219367, F7

Model for oxidative stress-induced destruction of Srb11p. H2O2 activates the Pkc1p-dependent MAP kinase cascade, including the redundant MAP kinase kinases Mkk1/Mkk2. This pathway bifurcates following this step and a new intermediary (boxed question mark) is proposed that transduces the signal to Ask10p. Phosphorylation of Ask10p triggers Srb11p degradation, thus relieving Srb10p-dependent repression of stress response genes (SRG).
